Genetic modifiers of ARD phases
Nutrient sensing pathways regulating adult reproductive diapause in C. elegans. Moriah Eustice, et al. PLoS One. 2022;17(9):e0274076. PMC9480990, F6

Specific nutrient-sensing pathways contribute to ARD entry and exit. The initial sensing and dissemination of the signal to enter ARD (green pathways) includes genes encoding proteins involved in O-GlcNAc cycling (ogt-1, oga-1, with dotted arrows showing their biochemical interaction), genes that regulate fatty acid metabolism (nhr-49, acs-2) and sirtuins (sir-2.1). The dashed green line indicates an allele-specific effect on ARD entry. Energy sensing, mediated by the product of aak-2, uniquely acts in both ARD initiation and recovery (yellow pathway). The two members of the insulin/IGF signaling pathway tested in this study showed differing results with age-1 not affecting ARD (grey pathway), while the downstream daf-16 affected recovery (red pathway). ARD recovery additionally relies on the TOR pathway (rsks-1), which may also interact with daf-16. Stress signaling influences ARD recovery as well, with skn-1 playing a minor role, and another possible pathway interacting with daf-16.

Possible Caenorhabditis elegans genes, matched automatically to the figure's text: oga-1, ogt-1, nhr-49, acs-2, sir-2.1, aak-2, rsks-1, skn-1, daf-16, age-1
